Organism: Thermoanaerobacter pseudethanolicus (strain ATCC 33223 / 39E) (Clostridium thermohydrosulfuricum)

Sub-pathway: 5-amino-1-(5-phospho-D-ribosyl)imidazole from N(2)-formyl-N(1)-(5-phospho-D-ribosyl)glycinamide
Step 1 of 2: Phosphoribosylformylglycinamidine synthase subunit PurL, gene purL (Teth39_1713), UniProt B0KBQ5, EC 6.3.5.3
  N(2)-formyl-N(1)-(5-phospho-beta-D-ribosyl)glycinamide + L-glutamine + ATP + H2O = 2-formamido-N(1)-(5-O-phospho-beta-D-ribosyl)acetamidine + L-glutamate + ADP + phosphate + H(+) [RHEA:17129]
  Location: Cytoplasm
  Function: Part of the phosphoribosylformylglycinamidine synthase complex involved in the purines biosynthetic pathway. Catalyzes the ATP-dependent conversion of formylglycinamide ribonucleotide (FGAR) and glutamine to yield formylglycinamidine ribonucleotide (FGAM) and glutamate. The FGAM synthase complex is composed of three subunits. PurQ produces an ammonia molecule by converting glutamine to glutamate. PurL transfers the ammonia molecule to FGAR to form FGAM in an ATP-dependent manner. PurS interacts with PurQ and PurL and is thought to assist in the transfer of the ammonia molecule from PurQ to PurL.
  Evidence for the pathway: by sequence model
Step 2 of 2: Phosphoribosylformylglycinamidine cyclo-ligase, gene purM (Teth39_1711), UniProt B0KBQ3, EC 6.3.3.1
  2-formamido-N(1)-(5-O-phospho-beta-D-ribosyl)acetamidine + ATP = 5-amino-1-(5-phospho-beta-D-ribosyl)imidazole + ADP + phosphate + H(+) [RHEA:23032]
  Location: Cytoplasm
  Evidence for the pathway: by sequence model

Sub-pathway: 5-amino-1-(5-phospho-D-ribosyl)imidazole-4-carboxamide from 5-amino-1-(5-phospho-D-ribosyl)imidazole-4-carboxylate
Step 1 of 2: Phosphoribosylaminoimidazole-succinocarboxamide synthase, gene purC (Teth39_1716), UniProt B0KBQ8, EC 6.3.2.6
  5-amino-1-(5-phospho-D-ribosyl)imidazole-4-carboxylate + L-aspartate + ATP = (2S)-2-[5-amino-1-(5-phospho-beta-D-ribosyl)imidazole-4-carboxamido]succinate + ADP + phosphate + 2 H(+) [RHEA:22628]
  Evidence for the pathway: by sequence model

Sub-pathway: 5-formamido-1-(5-phospho-D-ribosyl)imidazole-4-carboxamide from 5-amino-1-(5-phospho-D-ribosyl)imidazole-4-carboxamide (10-formyl THF route)
Step 1 of 1: Bifunctional purine biosynthesis protein PurH, gene purH (Teth39_1709), UniProt B0KBQ1, EC 2.1.2.3, 3.5.4.10
  (6R)-10-formyltetrahydrofolate + 5-amino-1-(5-phospho-beta-D-ribosyl)imidazole-4-carboxamide = 5-formamido-1-(5-phospho-D-ribosyl)imidazole-4-carboxamide + (6S)-5,6,7,8-tetrahydrofolate [RHEA:22192]
  IMP + H2O = 5-formamido-1-(5-phospho-D-ribosyl)imidazole-4-carboxamide [RHEA:18445]
  Evidence for the pathway: by sequence model

Sub-pathway: IMP from 5-formamido-1-(5-phospho-D-ribosyl)imidazole-4-carboxamide
Step 1 of 1: Bifunctional purine biosynthesis protein PurH, gene purH (Teth39_1709), UniProt B0KBQ1, EC 2.1.2.3, 3.5.4.10
  (6R)-10-formyltetrahydrofolate + 5-amino-1-(5-phospho-beta-D-ribosyl)imidazole-4-carboxamide = 5-formamido-1-(5-phospho-D-ribosyl)imidazole-4-carboxamide + (6S)-5,6,7,8-tetrahydrofolate [RHEA:22192]
  IMP + H2O = 5-formamido-1-(5-phospho-D-ribosyl)imidazole-4-carboxamide [RHEA:18445]
  Evidence for the pathway: by sequence model

Pathway: IMP biosynthesis via de novo pathway (purine metabolism) in Thermoanaerobacter pseudethanolicus (strain ATCC 33223 / 39E) (Clostridium thermohydrosulfuricum).
